Wnt signaling cascade in the pathogenesis of osteoarthritis and related promising treatment strategies
The Wnt signaling cascade in the pathogenesis of osteoarthritis and related promising treatment strategies . Jinchao Cheng, et al. Front Physiol. 2022;13:954454. PMC9479192, F1

The canonical Wnt signaling pathway is dependent on the activation of intracellular molecule β-catenin. In the absence of Wnt-binding Fz receptors, β-catenin is isolated into a protein, phosphorylated, and subsequently degraded by the destruction complex. Upon binding to the Fzl receptors and LRP5/6 co-receptors, the Wnt/β-catenin signaling pathways is activated while the degradation complex of β-catenin is inhibited, allowing the newly synthesized β-catenin to accumulate in the cytoplasm and transfer to the nucleus. Nuclear β-catenin can replace the transcription corepressors in TCF transcription factors and promote the activation of gene transcription programs.

Candidate Homo sapiens genes, from OCR of the figure and alias matching: GSK3B, APC, CTNNB1
